Pyruvate Metabolism in Escherichia coli 'BL21-Gold(DE3)pLysS AG'
Subsystem of iECBD_1354, a genome-scale metabolic model of Escherichia coli 'BL21-Gold(DE3)pLysS AG'. It holds 11 reactions and 39 genes.

- Acetate + ATP <-> Acetyl phosphate + ADP in the cytosol. Acetate kinase (EC 2.7.2.15, 2.7.2.1), encoded by ECBD_0625 or ECBD_1363 or ECBD_1790.
- Acetyl-CoA + Phosphate <-> Acetyl phosphate + Coenzyme A in the cytosol. Phosphotransacetylase (EC 2.3.1.8), encoded by ECBD_1362 or ECBD_1232.
- Acetate + ATP + Coenzyme A -> Acetyl-CoA + AMP + Diphosphate in the cytosol. Acetyl-CoA synthetase (EC 6.2.1.1), encoded by ECBD_3963.
- Acetaldehyde + Coenzyme A + Nicotinamide adenine dinucleotide <-> Acetyl-CoA + H+ + Nicotinamide adenine dinucleotide - reduced in the cytosol. Acetaldehyde dehydrogenase (acetylating) (EC 1.2.1.10), encoded by ECBD_3306 or ECBD_2383.
- Coenzyme A + 2 Flavodoxin semi oxidized + Pyruvate <-> Acetyl-CoA + CO2 + 2 Flavodoxin reduced + H+ in the cytosol. Pyruvate synthase, encoded by (ECBD_2977 and ECBD_2246) or (ECBD_0842 and ECBD_2246).
- Ethanol + Nicotinamide adenine dinucleotide <-> Acetaldehyde + H+ + Nicotinamide adenine dinucleotide - reduced in the cytosol. Alcohol dehydrogenase (ethanol) (EC 1.1.1.71, 1.1.1.1), encoded by ECBD_2161 or ECBD_2383 or ECBD_3301.
- D-Lactate + Nicotinamide adenine dinucleotide <-> H+ + Nicotinamide adenine dinucleotide - reduced + Pyruvate in the cytosol. D-lactate dehydrogenase (EC 1.1.1.28), encoded by ECBD_1525 or ECBD_2243.
- Coenzyme A + Pyruvate -> Acetyl-CoA + Formate in the cytosol. Pyruvate formate lyase (EC 2.3.1.54), encoded by (ECBD_2693 and ECBD_2692) or (ECBD_2693 and ECBD_0626) or (ECBD_4073 and ECBD_4072) or ((ECBD_2693 and ECBD_2692) and ECBD_1101).
- Formate + H+ -> CO2 + Hydrogen in the cytosol. Formate-hydrogen lyase, encoded by (ECBD_3953 and (ECBD_1208 and ECBD_1207 and hyfC and ECBD_1204 and ECBD_1203 and ECBD_1202 and ECBD_1201 and ECBD_1200 and ECBD_1199 and ECBD_1198)) or (ECBD_3953 and (ECBD_1006 and ECBD_1005 and ECBD_1004 and ECBD_1003 and ECBD_1002 and ECBD_1001)). Closed in the default model.
- Coenzyme A + Flavodoxin (oxidized) - obsolete + H+ + Pyruvate -> Acetyl-CoA + CO2 + Flavodoxin (reduced) - obsolete in the cytosol. Pyruvate flavodoxin oxidoreductase (EC 1.2.7.-, 1.2.7.1), encoded by (ECBD_2977 and ECBD_2246) or (ECBD_0842 and ECBD_2246).
- H+ + Oxaloacetate -> CO2 + Pyruvate in the cytosol. Oxaloacetate decarboxylase (EC 4.1.1.3, 1.1.1.38, 1.1.1.40), encoded by ECBD_1789.

Genes: ECBD_3306, ECBD_2383, ECBD_0625, ECBD_1363, ECBD_1790, ECBD_3963, ECBD_2161, ECBD_3301, ECBD_3953, ECBD_1208, ECBD_1207, hyfC, ECBD_1204, ECBD_1203, ECBD_1202, ECBD_1201, ECBD_1200, ECBD_1199, ECBD_1198, ECBD_1006, ECBD_1005, ECBD_1004, ECBD_1003, ECBD_1002, ECBD_1001, ECBD_1525, ECBD_2243, ECBD_1789, ECBD_2693, ECBD_2692, ECBD_0626, ECBD_4073, ECBD_4072, ECBD_1101, ECBD_1362, ECBD_1232, ECBD_2977, ECBD_2246, ECBD_0842